LYS-tRNAs (cpd27388) in ModelSEED biochemistry

formula C28H35N11O21P3R, charge -2; SMILES *OP(=O)(O)OC[C@H]1O[C@@H](n2ccc(N)nc2=O)[C@H](O)[C@@H]1OP(=O)([O-])OC[C@H]1O[C@@H](n2ccc(N)nc2=O)[C@H](O)[C@@H]1OP(=O)([O-])OC[C@H]1O[C@@H](n2cnc3c(N)ncnc32)[C@H](O)[C@@H]1O

Synonyms: TRNA(LYS); a tRNALys

MetaCyc LYS-tRNAs

Formed in:
- H+ + Charged-LYS-tRNAs + L-1-PHOSPHATIDYL-GLYCEROL <=> 3-Phosphatidyl-1'-(3'-O-L-lysyl)glycerol + LYS-tRNAs (rxn20065, EC 2.3.2.3)
Consumed in:
- ATP + L-Lysine + LYS-tRNAs <=> PPi + AMP + H+ + Charged-LYS-tRNAs (rxn20058, EC 6.1.1.6)
- ATP + L-Lysine + LYS-tRNAs <=> PPi + AMP (rxn42935, EC 6.1.1.6)